A drug group

## Class
  Hormonal agent
  DG01588  Somatostatin receptor agonist

This drug group is Vapreotide.
KEGG drug group DG00502

## Members
  D06281  Vapreotide (USAN/INN)
  D09988  Vapreotide acetate (USAN)

## Comment
  ATC code: H01CB04
